# Nepafenac (JAN/USAN/INN)
KEGG drug D05143
Also called: Nevanac (TN)

Properties:
* Formula: C15H14N2O2
* Exact mass: 254.1055
* Mol weight: 254.28

Efficacy:
* Analgesic, Anti-inflammatory, COX inhibitor

Targets:
* PTGS1 (COX1)
* PTGS2 (COX2)

Pathways of the targets:
* Arachidonic acid metabolism (hsa00590)

Class:
* Anti-inflammatory
* DG01504  Nonsteroidal anti-inflammatory drug (NSAID)
* DG01906  Anti-inflammatory drug, acetic acid derivatives

Classification:
* Anatomical Therapeutic Chemical (ATC) classification > S SENSORY ORGANS > S01 OPHTHALMOLOGICALS > S01B ANTIINFLAMMATORY AGENTS > S01BC Antiinflammatory agents, non-steroids > S01BC10 Nepafenac
* USP drug classification > Ophthalmic Agents > Ophthalmic Anti-inflammatories > Nonsteroidal Anti-Inflammatory Drugs, Ophthalmic > Nepafenac
* Therapeutic category of drugs in Japan > 1  Agents affecting nervous system and sensory organs > 13  Agents affecting sensory organs > 131  Ophthalmic agents > 1319  Others
* Drug groups > Anti-inflammatory > DG01504  Nonsteroidal anti-inflammatory drug (NSAID) > DG01906  Anti-inflammatory drug, acetic acid derivatives
* Target-based classification of drugs > Enzymes > Oxidoreductases (EC1) > Prostaglandin synthase > PTGS1 (COX1)
* Target-based classification of drugs > Enzymes > Oxidoreductases (EC1) > Prostaglandin synthase > PTGS2 (COX2)
* New drug approvals in the USA [br08319.html] > New molecular entities and new therapeutic biological products
* New drug approvals in Europe [br08329.html] > European public assessment reports (EPAR) authorised medicine
* New drug approvals in Japan [br08318.html] > Drugs with new active ingredients
* New drug approvals in the USA, Europe and Japan [br08328.html] > Approval dates by FDA, EMA and PMDA

Comment:
* Therapeutic category: 1319
* ATC code: S01BC10
* Product: D05143<JP/US>

Cross-references:
* CAS: 78281-72-8
* PubChem: 47206867
* ChEBI: 75922
* LigandBox: D05143
* J-GLOBAL: J332.082K
